ITGB6+ITGAV
Organism: Homo sapiens

Ligands in cell-cell communication lists:
- FN1 (Fibronectin): listed by ICELLNET v2; ECM interaction: FN1; PMID 8120056, 33731188